Variant: COX6B1 mutation
KEGG variant 1340v1, Homo sapiens
Type: 
Gene: COX6B1  cytochrome c oxidase subunit 6B1

Variations:
  mutations; OmimVar: 124089

Networks:
  Thermogenesis (nt06529)

Diseases:
  Cytochrome c oxidase (COX) deficiency (H01368)

References:
  Abdulhag UN et al. Mitochondrial complex IV deficiency, caused by mutated COX6B1, is associated with encephalomyopathy, hydrocephalus and cardiomyopathy. Eur J Hum Genet 23:159-64 (2015) PMID:24781756
